Type: protein
Organism: Homo sapiens

Curated causal relations that act on it:
- CDK5 (Cyclin-dependent kinase 5) up-regulates the activity of [this protein] by phosphorylation at Thr724 (KKKKKFRtPSFLKKS).
  Evidence (PMID 31548578; Homo sapiens, MDA-MB-231 cell): We found that Cdk5 directly phosphorylated the actin-binding protein adducin-1 ([this protein]) at T724 in vitro and in intact cells.
- PRKCA (Protein kinase C alpha type) up-regulates [this protein] by phosphorylation at Ser726 (KKKFRTPsFLKKSKK).
  Evidence (PMID 9679146; Homo sapiens, neuron, kidney): These data demonstrate that adducin is a significant in vivo substrate for pkc or other pma-activated kinases in a variety of cells, and that phosphorylation of adducin occurs in dendritic spines that are believed to respond to external signals by changes in morphology and reorganization of cytoskeletal structures. Ser-726 and ser-713 in the c-terminal marcks-related domains of alpha- and beta-adducin, respectively, were identified as the major phosphorylation sites common for pka and pkc.
  Evidence (PMID 8810272; Homo sapiens): These data demonstrate that adducin is a significant in vivo substrate for pkc or other pma-activated kinases in a variety of cells, and that phosphorylation of adducin occurs in dendritic spines that are believed to respond to external signals by changes in morphology and reorganization of cytoskeletal structures. Ser-726 and ser-713 in the c-terminal marcks-related domains of alpha- and beta-adducin, respectively, were identified as the major phosphorylation sites common for pka and pkc.
- PRKCZ (Protein kinase C zeta type) up-regulates [this protein] by phosphorylation at Ser726 (KKKFRTPsFLKKSKK).
  Evidence (PMID 8810272; Homo sapiens): These data demonstrate that adducin is a significant in vivo substrate for pkc or other pma-activated kinases in a variety of cells, and that phosphorylation of adducin occurs in dendritic spines that are believed to respond to external signals by changes in morphology and reorganization of cytoskeletal structures. Ser-726 and ser-713 in the c-terminal marcks-related domains of alpha- and beta-adducin, respectively, were identified as the major phosphorylation sites common for pka and pkc.
  Evidence (PMID 9679146; Homo sapiens, neuron, kidney): These data demonstrate that adducin is a significant in vivo substrate for pkc or other pma-activated kinases in a variety of cells, and that phosphorylation of adducin occurs in dendritic spines that are believed to respond to external signals by changes in morphology and reorganization of cytoskeletal structures. Ser-726 and ser-713 in the c-terminal marcks-related domains of alpha- and beta-adducin, respectively, were identified as the major phosphorylation sites common for pka and pkc.
- ROCK1 (Rho-associated protein kinase 1) up-regulates [this protein] by phosphorylation at Thr480 (TKEDGHRtSTSAVPN), Thr445 (QKQQREKtRWLNSGR).
  Evidence (PMID 10209029; Homo sapiens, kidney): Rho-associated kinase (rho- kinase), which is activated by the small guanosine triphosphatase rho, phosphorylates [this protein] and thereby enhances the f-actin-binding activity of [this protein] in vitro. Here we identified the sites of phosphorylation of [this protein] by rho-kinase as thr445 and thr480
- PRKACA (cAMP-dependent protein kinase catalytic subunit alpha) down-regulates the activity of [this protein] by phosphorylation at Ser436 (TCSPLRHsFQKQQRE), Ser481 (KEDGHRTsTSAVPNL), Ser408 (REKSKKYsDVEVPAS).
  Evidence (PMID 8810272; in vitro): Protein kinase A phosphorylates -adducin at three sites in the neck domain (Ser-408, '436, and '481) in addition to the MARCKS-related domain of both subunits. Phosphorylation by PKA, in contrast to PKC, reduced affinity of erythrocyte adducin for spectrin-F-actin complexes as well as activity of adducin in promoting binding of spectrin to F-actin.

Regulated entity: ADD1
Identifier: P35611
Protein name: Alpha-adducin